Putative adenylate kinase FAP7 (FAP7, YDL166C, UniProt Q12055); also called ATP-AMP transphosphorylase FAP7, POS9-activating factor 7

Organism: Saccharomyces cerevisiae S288C
EC: 2.7.4.3
Location: Cytoplasm. Nucleus
General function: Nucleotide transport and metabolism
Specific function: Required for the activation of POS9 and for stabilizing its interaction with the transcriptosome in response to oxidative stress. Required for 20S rRNA processing at site D

Pathways
Purine metabolism (ec00230)

Metabolites
Adenosine monophosphate; Adenosine triphosphate; ADP

References
PMID 9169867, PMID 10692169, PMID 11875433, PMID 12837249, PMID 14562095, PMID 14562106, PMID 16287850, PMID 18407956